CDS2 (CDP-diacylglycerol synthase (phosphatidate cytidylyltransferase) 2)
Signalling relations curated in SPIKE. Organism: Homo sapiens.

- Interacts with: ATN1 (Y2H) [PMID 16713569]; SCAMP1 (IP) [PMID 16713569]